Pathway figure: CGAS–STING signaling pathway is crucial in intestinal disease pathogenesis
Paper: cGAS–STING signaling pathway as a therapeutic target in human diseases. Yang Xiao, et al. Chin Med J (Engl). 2025 Nov 21;138(24). PMC12721782, F5

Caption: The cGAS–STING signaling pathway is crucial in intestinal disease pathogenesis. The cGAS–STING signaling pathway regulates intestinal homeostasis by maintaining a delicate balance between microbial surveillance and inflammatory responses, while its dysregulation contributes to the pathogenesis of IBD and CRC. Anti-: Inhibit disease progression; cGAS: Cyclic GMP-AMP synthase; CRC: Colorectal cancer; IBD: Inflammatory bowel disease; IgA: Immunoglobulin A; Pro-: Promote disease progression; SENP3: SUMO-specific protease 3; STING: Stimulator of interferon genes; Th: T helper cell. Created with BioRender.com
